Curated chemical-gene interactions, Comparative Toxicogenomics Database
Organism: Homo sapiens

Interactions in context:
- the compound inhibits the reaction [decamethrin results in increased activity of SCN10A protein] (PMID 16325806)

Compound: NW 1029 (MeSH C475054)
